Relations of Homo sapiens KCNK12 in Comparative Toxicogenomics Database, through Pathway Commons
Pathway Commons computed the links between genes from records about chemicals. Many just mean that two genes share a chemical or a treatment in the cited papers.

KCNK12 has its expression controlled by NOG [PMID 27188386].
KCNK12 is affected by Arsenic Trioxide [PMID 20458559]; CGP 52608 [PMID 28238834]; FR900359 [PMID 37730182]; Resveratrol [PMID 23557933]; aflatoxin B1 [PMID 30157460]; all-trans-retinoic acid [PMID 21934132]; amiodarone [PMID 19774075]; benzo[a]pyrene [PMID 27901495]; butanal [PMID 26079696]; carbamazepine [PMID 25979313]; dorsomorphin [PMID 27188386]; fonofos [PMID 22847954]; parathion [PMID 22847954]; phenylmercury acetate [PMID 26272509, 27188386]; terbufos [PMID 22847954]; thapsigargin [PMID 29453283]; tunicamycin [PMID 22378314, 29453283]; valproic acid [PMID 24383497, 25979313, 28001369, 29154799].
KCNK12 is in a complex with RORA.